DNM3
Organism: Homo sapiens

Complexes listed under this subunit:
DNM3 x4 [PDB; PDB:5a3f, PDB:3l43]